Insight into the Metabolic Profiles of Pb(II) Removing Microorganisms
Insight into the Metabolic Profiles of Pb(II) Removing Microorganisms. Carla Cilliers, et al. Molecules. 2021 Jul;26(13):4008. PMC8271443, F6

Catabolic pathway for anaerobic indoline degradation, enzyme activities are 1, dehydrogenases; 2, monooxygenase []; 3, aminobenzoate-CoA ligase; 4, 2-aminobenzoyl-CoA reductase; 5, benzoyl-CoA reductase; 6, cyclohexa-1,5-diene-1 carboxyl-CoA hydratase; 7, 6-hydroxycyclohex-1-ene-1-carbonyl-CoA dehydrogenase; 8, 6-oxocyclohex-1-ene-1-carbonyl-CoA hydrolase; 9, 6-oxocyclohex-1-ene-1-carbonyl-CoA hydrolase; 10, glutaryl-CoA dehydrogenase; 11, enoyl-CoA hydratase; 12, 3-hydroxyacyl-CoA dehydrogenase; 13, acetyl-CoA C-acetyltransferase [,,,,,,,].

Candidate Homo sapiens genes, from OCR of the figure and alias matching: BRCA2, FANCD2, PSEN1, ATP8A2, WDTC1, CDIPT
